The ComC DNA Uptake Competence (ComC) Family (TC 9.A.21)

Transporter Classification Database family. Class 9: Incompletely Characterized Transport Systems; subclass 9.A: Recognized transporters of unknown biochemical mechanism. 2 transport systems.

9.A.21.1.1  ComC competence protein of 1208 aas.
  Example: ComC of Acinetobacter sp. strain BD413 [Gram negative bacteria]
  Substrates: deoxyribonucleic acid
  Protein: O31068 - ComC - Acinetobacter calcoaceticus - Membrane / Multi-pass membrane protein
  PMIDs: 9515934, 10508090

9.A.21.1.2  Type 4 fimbrial biogenesis protein of 1161 aas, PilY1 (Siryaporn et al. 2014).
  Example: PilY1 of Pseudomonas aeruginosa [Proteobacteria]
  Substrates: protein polypeptide chain, deoxyribonucleic acid
  Protein: pilY1 (Q9HVM8) - Type IV pilus biogenesis factor PilY1 - Pseudomonas aeruginosa (strain ATCC 15692 / DSM 22644 / CIP 104116 / JCM 14847 / LMG 12228 / 1C / PRS 101 / PAO1)
  Structures: 3HX6